Valproic Acid
organism not stated, Comparative Toxicogenomics Database, MeSH D014635

Valproic Acid results in decreased activity of protein:
- ABAT (PMID 12093128)
- FTCD (PMID 1574172)

Valproic Acid metabolite results in increased activity of protein:
- AR (PMID 23892311)

Valproic Acid results in increased activity of protein:
- AR (PMID 23892311)

Valproic Acid affects the splicing of mRNA:
- SMN2 (PMID 21819082)

Valproic Acid results in decreased activity of promoter:
- STAR (PMID 20732403)

Interactions in context:
- Valproic Acid inhibits the reaction [Dihydrotestosterone binds to and results in increased activity of AR protein] (PMID 23892311)
- Valproic Acid metabolite inhibits the reaction [Dihydrotestosterone binds to and results in increased activity of AR protein] (PMID 23892311)
- Valproic Acid inhibits the reaction [8-Bromo Cyclic Adenosine Monophosphate results in increased activity of STAR promoter] (PMID 20732403)
